Pathway figure: Quercetin Prevents Radiation-Induced Oral Mucositis by Upregulating BMI-1
Paper: Quercetin Prevents Radiation-Induced Oral Mucositis by Upregulating BMI-1. Jing Zhang, et al. Oxid Med Cell Longev. 2021;2021:2231680. PMC8643266, F8

Caption: Schematic representation of the possible molecular mechanism by which quercetin prevents RIOM. The pathogenesis of RIOM includes the initiation, primary damage, signaling amplification, ulceration, and healing phases. Quercetin alleviates ROS generation, NF-κB pathway activation, and downstream proinflammatory cytokine production and reduces DNA double-strand breaks (DSBs) and cellular senescence induced by IR. Quercetin maintains the cell proliferation ability and promotes EMT. Thus, quercetin attenuates multiple pathological processes of RIOM partially by upregulating BMI-1 expression.
